Nrf2/AR signaling is at the crossroads of Wnt and Akt/FOXO signaling pathways
Redox Signaling by Reactive Electrophiles and Oxidants. Saba Parvez, et al. Chem Rev. 2018 Sep 26;118(18):8798-8888. PMC6158072, F23

Nrf2/AR signaling is at the crossroads of Wnt and Akt/FOXO signaling pathways. Nrf2, the master transcriptional regulator of the AR, is controlled by multiple redox-sensitive proteins. Keap1 negatively regulates AR signaling by targeting Nrf2 for degradation under non-stress conditions. Nrf2 is also regulated by the Akt signaling axis: activation of the Akt pathway triggers GSK3β-mediated phosphorylation of Nrf2, resulting in the degradation of Nrf2 mediated by β-TrCP. Recent studies have identified the role of β-catenin, another substrate of β-TrCP, in regulating Nrf2/AR. Nrf2 inhibits β-catenin-mediated Wnt signaling, and β-catenin stimulates Nrf2-dependent AR.

Candidate Homo sapiens genes, from OCR of the figure and alias matching: PTEN, GSK3B, KEAP1, CTNNB1, AR
